Reaction: 4-methoxy-1-methyl-2-oxo-1,2-dihydropyridine-3-carboxylate + NH4(+) = ricinine + 2 H2O
Mass and charge balanced.
Compounds:
- 4-methoxy-1-methyl-2-oxo-1,2-dihydropyridine-3-carboxylate (MNXM4370; chebi:58238), C8H8NO4, charge -1, SMILES COC1=C(C(=O)[O-])C(=O)N(C)C=C1
- NH4(+) (MNXM729302; chebi:28938), H4N, charge 1, SMILES [H][N+]([H])([H])[H]
- ricinine (MNXM4807; chebi:18043), C8H8N2O2, charge 0, SMILES COC1=C(C#N)C(=O)N(C)C=C1
- H2O (WATER; mnx:WATER), H2O, charge 0, SMILES [H]O[H]

The same reaction in each source database:
- KEGG: Ricinine + 2 H2O <=> 3-Carboxy-4-methoxy-N-methyl-2-pyridone + Ammonia
- MetaCyc: 2 H2O + ricinine => ammonium + 3-carboxy-4-methoxy-N-methyl-2-pyridone
- Rhea: ricinine + 2 H2O = 4-methoxy-1-methyl-2-oxo-1,2-dihydropyridine-3-carboxylate + NH4(+)
- ModelSEED: 2 H2O + Ricinine = NH3 + 3-Carboxy-4-methoxy-N-methyl-2-pyridone
- ModelSEED: 2 H2O + Ricinine = 3-Carboxy-4-methoxy-N-methyl-2-pyridone + NH4+

Names: ricinine aminohydrolase; Ricinine aminohydrolase; R03593; ricinine nitrilase
EC numbers: 3.5.5.2 (ricinine nitrilase)
Source identifiers: KEGG R03593, MetaCyc 3.5.5.2-RXN, Rhea 22704, ModelSEED rxn02567, ModelSEED rxn41603
MetaNetX MNXR108280
